# HNF4G (hepatocyte nuclear factor 4 gamma)

Organism: Homo sapiens
Source: TRRUST v2
Content: regulatory links found by sentence-based text mining and checked by hand

Activated targets (2):
- AFP (alpha fetoprotein): PMID 9792724
- CYP2D6 (cytochrome P450 family 2 subfamily D member 6 (gene/pseudogene)): PMID 11752221

Targets, direction not stated (1):
- AKR1C4 (aldo-keto reductase family 1 member C4): PMID 11284743
